MNXR193009: 2-oxoadipate dioxygenase/carboxy lyase

Reaction: (R)-2-hydroxyglutarate (MNXM1094088) + CO2 (MNXM13) = 2-oxoadipate (MNXM263) + O2 (MNXM735438)
Mass and charge balanced.
EC numbers: 1.13.11.93 (2-oxoadipate dioxygenase/decarboxylase)

The same reaction in each source database:
- KEGG R13011 (2-oxoadipate dioxygenase/carboxy lyase): 2-Oxoadipate + Oxygen <=> (R)-2-Hydroxyglutarate + CO2
- MetaCyc RXN-21282: 2-oxoadipate + dioxygen => (R)-2-hydroxyglutarate + CO2
- Rhea 71787: 2-oxoadipate + O2 = (R)-2-hydroxyglutarate + CO2
